pazopanib
Danio rerio, Comparative Toxicogenomics Database, MeSH C516667

Effects on cell and tissue processes:
- pazopanib affects larval development, in Embryo, Nonmammalian (PMID 37335823)
